Set: KASSCHAU_RNA_RDR2_DCL3_DIFF
Species: Arabidopsis thaliana
Database: PlantGSEA
Description: Significantly upregulated small RNA cluster proximal genes in rdr2 and dcl3 (Table S3 PubmedID:17298187)
Collection: Literature

Genes (32):
- AGP10 (arabinogalactan protein 10)
- ALN (allantoinase)
- AT1G15670 (Galactose oxidase/kelch repeat superfamily protein)
- AT1G47280 (uncharacterized protein)
- AT2G32190 (cysteine-rich/transmembrane domain A-like protein)
- AT2G41380 (S-adenosyl-L-methionine-dependent methyltransferases superfamily protein)
- AT3G26450 (Polyketide cyclase/dehydrase and lipid transport superfamily protein)
- AT3G49270 (extensin-like protein)
- AT5G13200 (GRAM domain family protein)
- AT5G44170 (S-adenosyl-L-methionine-dependent methyltransferases superfamily protein)
- AT5G52070 (Agenet domain-containing protein)
- CML41 (calmodulin-like 41)
- COBL2 (COBRA-like protein 2 precursor)
- CR88 (Chaperone protein htpG family protein)
- HR4 (homolog of RPW8 4)
- LRR XI-23 (Leucine-rich receptor-like protein kinase family protein)
- LSU4 (response to low sulfur 4)
- MRU1 (mto 1 responding up 1)
- MSS3 (Calcium-binding EF-hand family protein)
- MTO3 (S-adenosylmethionine synthetase family protein)
- PCC1 (pathogen and circadian controlled 1)
- PMAT1 (HXXXD-type acyl-transferase family protein)
- PMZ (zinc finger (AN1-like) family protein)
- PNP-A (plant natriuretic peptide A)
- PUP1 (purine permease 1)
- RALFL4 (ralf-like 4)
- SLAH3 (SLAC1 homologue 3)
- TBL37 (TRICHOME BIREFRINGENCE-LIKE 37)
- TBL45 (TRICHOME BIREFRINGENCE-LIKE 45)
- TET8 (tetraspanin8)
- TIR (toll/interleukin-1 receptor-like protein)
- TT7 (Cytochrome P450 superfamily protein)
